Tlk2: innate immunity interactions
Curated in InnateDB. Organism: Mus musculus.

- Complex of 291 interactors (physical association; G3bp1 rna, Mug1 rna, Sepsecs rna, Kif24 rna, Rtn3 rna, Tmem210 rna, Bpifb5 rna, Bcas1 rna, Mamld1 rna, 4933411K16Rik rna, Mfge8 rna, Tead3 rna, Cope rna, P4htm rna, Dnttip1 rna, Rab11fip2 rna, Dnajc10 rna, Src rna, Fbxo28 rna, Fstl4 rna, Mrpl15 rna, Zc3h10 rna, Mob3b rna, Mt4 rna, Bdkrb1 rna, Hmox1 rna, 6030452D12Rik rna, Ubr3 rna, Ikbke rna, Ctnna1 rna, Dcaf7 rna, Kndc1 rna, Camk1g rna, Dcaf5 rna, Hira rna, Ranbp2 rna, Kpnb1 rna, Mink1 rna, BC025446 rna, 1700019G17Rik rna, Ddx17 rna, Taar9 rna, Pgf rna, Mapk8ip2 rna, Rps2 rna, Slc25a4 rna, Chid1 rna, Slc25a1 rna, Pycrl rna, Tmprss3 rna, Gm6460 rna, Draxin rna, Tnxb rna, Fus rna, Rangap1 rna, Stk17b rna, Gtpbp6 rna, Fgfr4 rna, Miox rna, 2310061C15Rik rna, Tnrc6c rna, Nlrc5 rna, Epn1 rna, Dlst rna, Neu1 rna, Asb13 rna, Rere rna, Luc7l2 rna, Srsf1 rna, Ccnc rna, Ebf4 rna, Chd4 rna, Mknk2 rna, Hadh rna, Scarf2 rna, 2310036O22Rik rna, Acsf2 rna, Cxcr4 rna, Ddi2 rna, Mtch2 rna, Zfp692 rna, Ifngr2 rna, March6 rna, Rundc3a rna, Snhg3 rna, Kpna2 rna, Sox15 rna, BC005537 rna, Hdac10 rna, Pcsk7 rna, Npm3 rna, Pfkl rna, Gabarap rna, Serpina10 rna, Ddx51 rna, Sdk2 rna, Csnk1g2 rna, Pi4ka rna, Rnf115 rna, Sumo3 rna, Gnpat rna, Masp2 rna, Tbrg4 rna, Vamp2 rna, Sdf2l1 rna, Alg9 rna, Cth rna, Parvg rna, Tssk5 rna, Sh3rf1 rna, Zranb2 rna, Sec24c rna, Recql5 rna, Psmd6 rna, Parl rna, Rsl24d1 rna, Rnf5 rna, Mdn1 rna, Rab4b rna, Rexo1 rna, Thumpd3 rna, Atp13a2 rna, Pou2af1 rna, Timm23 rna, Chd3 rna, Tmbim6 rna, Ifrd2 rna, Srsf5 rna, Gnas rna, Smg5 rna, Hnrnpab rna, Mal rna, Pex19 rna, Srpr rna, Rnf4 rna, Olfr1163 rna, Traf2 rna, Bap1 rna, Aspa rna, Shisa5 rna, Acaca rna, Ddx50 rna, Olfr684 rna, Rbx1 rna, Coq6 rna, Dtnb rna, Eif4g1 rna, Morc2a rna, Opn5 rna, Anapc2 rna, Lrrc33 rna, Rabggtb rna, Pdia6 rna, Tcf3 rna, Glt8d1 rna, Wdr61 rna, Inhbb rna, Adnp2 rna, Ilf3 rna, Ubp1 rna, Ranbp3 rna, R3hdm1 rna, Mcm7 rna, Xrn2 rna, Hiat1 rna, Mcm4 rna, Pa2g4 rna, P2rx4 rna, Dand5 rna, Slc29a1 rna, Elovl1 rna, Ccna2 rna, Rbm38 rna, Dtymk rna, Appbp2 rna, ORF61 rna, Mef2d rna, Mkrn1 rna, Tkt rna, Ddx49 rna, Dgkz rna, Amy1 rna, Nat10 rna, Ankzf1 rna, Cabin1 rna, Ptp4a2 rna, Lactb2 rna, Pml rna, Imp3 rna, Polr2d rna, Bst2 rna, Emd rna, 2010204K13Rik rna, D4Wsu53e rna, Lrrc71 rna, Rcl1 rna, Arhgap23 rna, Ahcy rna, Bhlhe40 rna, Cyb5r1 rna, Bag3 rna, Ivns1abp rna, Lphn1 rna, Ak2 rna, Spcs3 rna, Tug1 rna, Nedd8 rna, B4galt1 rna, Pitpnm2 rna, 2410001C21Rik rna, Actc1 rna, Rasal1 rna, Rnf123 rna, TDPOZ1 rna, 1300001I01Rik rna, Xrcc6bp1 rna, Rer1 rna, Cyb5b rna, Pcnp rna, Stmn1 rna, Nup62 rna, Gna11 rna, Ncapd2 rna, Dpp7 rna, Vipas39 rna, Arfgap1 rna, Cd72 rna, Mll2 rna, Klhdc2 rna, Mll3 rna, Rmnd1 rna, 2810008D09Rik rna, Wdr77 rna, Slc35c2 rna, Tlk2 rna, Pdcd6 rna, Irf3 rna, Rgl2 rna, Rrnad1 rna, Clk1 rna, BC005624 rna, Zcchc17 rna, Fermt3 rna, Dync1li1 rna, Ing4 rna, Ace rna, Mettl22 rna, Tef rna, Dnaja3 rna, Pafah1b3 rna, Pdcd11 rna, Atp2a1 rna, Sall1 rna, Ctsa rna, Atg4d rna, Rbm6 rna, Slc25a12 rna, Psmb7 rna, Dctn2 rna, Ino80 rna, Chtop rna, Fbxl3 rna, Bmi1 rna, Csnk1d rna, Arl1 rna, Clcn4-2 rna, Tuba3a rna, Oxct1 rna, Trim25 rna, Tbc1d23 rna, Pnp rna, Mbtd1 rna, Trim11 rna, Akt3 rna, Kif1c rna, Prpsap1 rna, Smap2 rna, Larp1 rna, Olfr456 rna, Supt4h1 rna, Spata2 rna, Uhrf1bp1l rna, Sae1 rna). rna immunoprecipitation, B cell, spleen, PMID 23553835